Caption: A model for the ROP GTPase control of actin dynamics and tip growth. The model predicts that ROP1 is activated at the tip and activates RIC4 and RIC3, which promote the assembly of tip F-actin and lead to the formation of tip-focused [Ca2+]cyt gradients, respectively. The two pathways check and balance to control actin dynamics and tip growth. The RIC4-dependent tip F-actin may target vesicles to the site of exocytosis as well as is required for the proper regulation of the RIC3 pathway. The RIC3-mediated Ca2+ promotes the disassembly of the tip F-actin, likely releasing F-actin blockage of vesicle fusion, and may also directly activate vesicle fusion. The dual and antagonistic roles of Rho signaling explain a dilemma for the regulation of exocytosis by Rho GTPase–dependent cortical F-actin; i.e., cortical F-actin is both required for and inhibits exocytosis. The check and balance of the two ROP1 downstream pathways also explain how the extremely polarized growth is coupled with growth oscillation in pollen tubes. Solid arrows indicate steps supported by experimental data described in this paper or elsewhere (), whereas dotted arrows indicate more speculative steps. In addition to profilin, other potential Ca2+ sensors such as gelsolin, which might also be involved in RIC3-mediated actin disassembly, are not indicated in the model.
Paper: A Rho family GTPase controls actin dynamics and tip growth via two counteracting downstream pathways in pollen tubes. Ying Gu, et al. J Cell Biol. 2005 Apr 11;169(1):127-138. PMC2171904, F6
Pathway figure: A model for the ROP GTPase control of actin dynamics and tip growth
